Reaction class: C2b-C2c:*-C6a:C2b+C2c-C2b+C2c
KEGG reaction class RC00779 (atom-type changes at the reaction centre, the different atoms and the matched atoms)

## Substrate-product pairs
  2-Hydroxymuconate semialdehyde / 3-Carboxy-2-hydroxymuconate semialdehyde
  2-Aminomuconate semialdehyde / 2-Amino-3-carboxymuconate semialdehyde
  2-Hydroxy-3-carboxy-6-oxo-7-methylocta-2,4-dienoate / 2-Hydroxy-6-oxo-7-methylocta-2,4-dienoate

## Reactions
  2-Hydroxymuconate semialdehyde + CO2 <=> 3-Carboxy-2-hydroxymuconate semialdehyde (R02763)
  2-Amino-3-carboxymuconate semialdehyde <=> 2-Aminomuconate semialdehyde + CO2 (R04323)
  2-Hydroxy-3-carboxy-6-oxo-7-methylocta-2,4-dienoate <=> 2-Hydroxy-6-oxo-7-methylocta-2,4-dienoate + CO2 (R05377)

## Pathways
  Benzoate degradation (rn00362)
  Tryptophan metabolism (rn00380)
  Xylene degradation (rn00622)
  Metabolic pathways (rn01100)
  Microbial metabolism in diverse environments (rn01120)
  Degradation of aromatic compounds (rn01220)

## Orthologs
  aminocarboxymuconate-semialdehyde decarboxylase [EC:4.1.1.45] (K03392)
  HCOMODA/2-hydroxy-3-carboxy-muconic semialdehyde decarboxylase [EC:4.1.1.-] (K10622)
